A KEGG ortholog group

Reactions catalysed
  Sphingomyelin + H2O <=> N-Acylsphingosine + Choline phosphate (R02541)

Pathways
  Sphingolipid metabolism (map00600)
  Metabolic pathways (map01100)

Diseases
  Neurodevelopmental disorder with microcephaly (H02461)

Functional classification
  Enzymes > 3. Hydrolases > 3.1  Acting on ester bonds > 3.1.4  Phosphoric-diester hydrolases > 3.1.4.12  sphingomyelin phosphodiesterase

The ortholog described above: sphingomyelin phosphodiesterase 4
KEGG ortholog K12353
Symbol: SMPD4
EC: 3.1.4.12

Genes in model organisms
  Homo sapiens (human): SMPD4
  Mus musculus (house mouse): Smpd4
  Drosophila melanogaster (fruit fly): CG6962
  Caenorhabditis elegans (nematode): R05D11.9
  Rattus norvegicus (rat): Smpd4
  Danio rerio (zebrafish): smpd4

Cross-references
  GO: 0004767

References
  Krut O et al. Novel tumor necrosis factor-responsive mammalian neutral sphingomyelinase-3 is a C-tail-anchored protein. J Biol Chem 281:13784-93 (2006) doi:10.1074/jbc.M511306200
